Possible Homo sapiens genes, matched automatically to the figure's text: PDC, PNKD, LIG1, UBE2K, DECR1, PAEP, PREP, PTPN22, PCK2

Caption: PDC synthesis pathway from vanillic acid in Novosphingobium aromaticivorans. Reactions blocked by gMCS 1, 2, 3, and 4 are marked with a red cross
Paper: Obtaining PDC and other high-added value products from lignin by in silico genetic engineering in Novosphingobium aromaticivorans
. Isabel María Fernández, et al. J Integr Bioinform. 2026 Feb 25;22(3). PMC13066346, F2
Pathway figure: PDC synthesis pathway from vanillic acid in Novosphingobium aromaticivorans
